Pathway figure: n – 3 polyunsaturated fatty acids suppress phosphatidylinositol 4,5-bisphosphate-dependent actin remodelling during CD4+ T-cell activation
Paper: n – 3 polyunsaturated fatty acids suppress phosphatidylinositol 4,5-bisphosphate-dependent actin remodelling during CD4+ T-cell activation. Tim Y. Hou, et al. Biochem J. ;443(1):10.1042/BJ20111589. PMC3814172, F8

Caption: In wild-type CD4+ T-cells, upon stimulation with anti-CD3 (and co-stimulatory signal from CD28), the TCR signalsome composed of Lck, ZAP-70, LAT, GADS, SLP76, NCK, ITK, VAV1, PAK and PLCγ 1 is formed, recruiting additional proteins such as PLCγ 1. PLCγ 1 hydrolyses the lipid mediator PtdIns(4,5)P2 to diacylglycerol (DAG) and Ins(1,4,5)P3, leading to induction of Ca2+signalling and the PKCθ signalling pathway. The hydrolysis of PtdIns(4,5)P2 is also important for actin remodelling by releasing actin-regulating proteins localized at the plasma membrane. Additionally, PtdIns(4,5)P2 is phosphorylated by class I PI3K (phosphoinositide 3-kinase) to generate PtdIns(3,4,5)P3 which also triggers actin remodelling. WASP is recruited to the plasma membrane and is activated by PtdIns(4,5)P2 to regulate actin remodelling. These pathways synergistically regulate actin remodelling at the plasma membrane for mitochondrial translocation and T-cell activation. We have shown previously that n – 3 PUFA suppress total and phosphorylated PLCγ 1 translocation to the IS (dotted hammerheads signify suppression) [] and mitochondrial translocation to the IS []. We now show that n – 3 PUFA, such as DHA, can suppress (i) the basal level of PtdIns(4,5)P2 in unstimulated CD4+ T-cells, (ii) the metabolism of PtdIns(4,5)P2 upon anti-CD3/anti-CD28 or PMA/ionomycin stimulation, (iii) WASP recruitment to the IS and (iv) actin remodelling upon anti-CD3/anti-CD28 stimulation. The suppression of these early immediate events in T-cell activation leads to inhibition of T-cell function, and thus may suppress inflammatory responses.
